MNXR132582: trypanothione synthase

Reaction: Enzyme-ATP-Glutathione-Spermidine complex (MNXM163370) = Enzyme-Glutathione-Phosphate-Spermidine complex (MNXM163373) + ADP (MNXM40333)
Not balanced or not checked.
Compounds:
- Enzyme-ATP-Glutathione-Spermidine complex (MNXM163370; sabiorkM:29806)
- Enzyme-Glutathione-Phosphate-Spermidine complex (MNXM163373; sabiorkM:29795)
- ADP (MNXM40333; chebi:456216), C10H12N5O10P2, charge -3, SMILES NC1=NC=NC2=C1N=CN2[C@@H]1O[C@H](COP(=O)([O-])OP(=O)([O-])[O-])[C@@H](O)[C@H]1O
EC numbers: 6.3.1.9 (trypanothione synthase)

The same reaction in each source database:
- SABIO-RK 14054: Enzyme-ATP-Glutathione-Spermidine complex = ADP + Enzyme-Glutathione-Phosphate-Spermidine complex
